Events in order:
1. Molecular initiating event: Activation, Pregnane-X receptor, NR1I2 [molecular level]
2. Key event: Up Regulation, CD36 [molecular level]
3. Key event: Increase, Fatty acid influx [cellular level]
4. Key event: Accumulation, Triglyceride [cellular level]
5. Adverse outcome: Increase, Liver steatosis [organ level]

Causal links:
- Activation, Pregnane-X receptor, NR1I2 leads to Up Regulation, CD36 (adjacent, evidence high)
- Up Regulation, CD36 leads to Increase, Fatty acid influx (adjacent, evidence high)
- Increase, Fatty acid influx leads to Accumulation, Triglyceride (adjacent, evidence high)
- Accumulation, Triglyceride leads to Increase, Liver steatosis (adjacent, evidence high)

Taxa (evidence): Vertebrates (high)
Life stages: Adults (high), Juvenile (moderate)
Sex: Unspecific (high)

Name: Pregnane X Receptor (PXR) activation leads to liver steatosis
Adverse outcome pathway 517, AOP-Wiki. Short name: PXR activation leads to liver steatosis

Abstract:
Pregnane X receptor (PXR) belongs to a class of nuclear receptors [Aryl hydrocarbon receptor (AHR), Constitutive androstane receptor (CAR), Oestrogen receptor (ER), Farnesoid X receptor (FXR), Glucocorticoid receptor (GR), Liver X receptor (LXR), Peroxisome proliferator-activated receptor (PPAR), Retinoic acid receptor (RAR)] that are needed for normal liver function, but for which increased expression (i.e. activation by binding by chemical stressors) lead to liver injury, including steatosis (Mellor et al. 1996). Pregnenolone and progesterone are ligands in normal molecular activation of PXR (Mellor et al. 1996), while an increasing number of chemical stressors have been shown to increase PXR expression (Bajard et al. 2019; Moya et al. 2020). Activation of PXR has been linked to increased gene expression of CD36 (Zhou et al. 2006). The transmembrane protein CD36 has been shown to have a central role in fatty acid influx (Glatz et al. 2010), with fatty acid influx one of the main pathways for increase in triglycerides in livers (Angrish et al. 2016). Increases in triglycerides can result in histological changes to cell structure and disruption of normal biochemical function, ultimately resulting in steatosis as a primary adverse outcome (Angrish et al. 2016; Mellor et al. 1996).

Background:
This Adverse Outcome Pathway (AOP) was developed as part of an Environmental Protection Agency effort to represent putative AOPs from peer-reviewed literature which were heretofore unrepresented in the AOP-Wiki. The originating work for this AOP was: Negi, C.K., Bajard, L., Kohoutek, J., and Blaha, L. 2021. An adverse outcome pathway based in vitro characterization of novel flame retardants-induced hepatic steatosis. Environmental Pollution 289: 117855. This publication, and the work cited within, were used create and support this AOP and its respective KE and KER pages.
Flame retardants are of environmental and human health concern because of increased use and ability to leach into the environment. Exposure concerns include effects on reproduction, development, neurology, and endocrine pathways (Negi et al. 2021). This AOP focuses on a subset of endocrine disruption related to loss of lipid homeostasis, specifically the pathway in which activation of Pregnane X Receptor (PXR) leads to liver steatosis through increased fatty acid influx. Environmental stressors result in activation of nuclear receptors linked to increases in triglyceride accumulation through several pathways. One of the primary pathways linked to triglyceride accumulation, and focus of this AOP, is through activation of the PXR gene and coordinated molecular responses leading to increased fatty acid influx. This pathway has been particularly well studied in mammals (humans, lab mice, lab rats).
The focus of the originating work was to use an AOP framework to integrate lines of evidence from multiple disciplines based on evolving guidance developed by the Organization for Economic Cooperation and Development (OECD). Negi et al. (2021) provided initial network analysis based on empirical study of gene expression, lipid levels, and cell viability of human hepatocellular carcinoma cells (HepG2) exposed to 9 flame retardants (TDCIPP, TPHP, TMPP, TBBPA, EHDPP, TCEP, TNBP, TCIPP, and TBOEP) in order to obtain dose-response data. ToxCast database analysis and in silico molecular modeling supplemented cell viability and lipid accumulation empirical data, and led to the proposed Adverse Outcome Pathway.

Development strategy:
The originating authors conducted a literature search to develop a database of publications categorized by discipline or field of study: toxicology, epidemiology, exposure, and gene-environment interaction. The literature search relied on standard search engines such as Web of Science and Google Scholar, and the search strategy focused on toxicants known to disrupt lipid pathways in organisms, and diet studies with elevated levels of lipids. The originating authors reviewed references from individual citations to identify additional studies not captured through the literature search itself. They then included all relevant publications through 2023. Only studies focused primarily on developmental or neurotoxic endpoints were included; those focused on carcinogenesis or other systemic effects were not included unless there was a particular relevance to a neurotoxic or developmental outcome.
The scope of the aforementioned EPA project was limited to re-representing the AOP(s) as presented in the originating publication. The literature used to support this AOP and its constituent pages began with the originating publication and followed to the primary, secondary, and tertiary works cited therein. KE and KER page creation and re-use was determined using Handbook principles where page re-use was preferred.
The authors of AOP 517 also referred to AOP 60: PXR activation to steatosis by Michelle Angrish and Brian Chorley. In contrast to AOP 60, we have condensed the number of key events leading to increase in fatty acid influx. We recognize that there is a complex interaction of genes within organisms, and focus attention on the role of upregulation of CD36 gene expression, leading to increased fatty acid influx.

Regulatory relevance (Increase, Liver steatosis):
Steatosis is a regulatory endpoint and has been used as an endpoint in many US EPA assessments, including IRIS assessments.

Overall assessment:
1. Support for Biological Plausibility of Key Event Relationships: Is there a mechanistic relationship between KEup and KEdown consistent with established biological knowledge?
Key Event Relationship (KER) | Level of Support Strong = Extensive understanding of the KER based on extensive previous documentation and broad acceptance.
Relationship 3100: Activation, Pregnane-X receptor, NR1l2 leads to Up Regulation, CD36 | Strong support. The relationship between activation of Pregnane-X receptor and Up Regulation of CD36 is broadly accepted and consistently supported across taxa.
Relationship 66: Up Regulation, CD36 leads to Increase, FA Influx | Strong support. The relationship between Up Regulation of CD36 and Increase, FA Influx is broadly accepted and consistently supported across taxa.
Relationship 132: Increase, FA Influx leads to Accumulation, Triglyceride | Strong support. Increase, FA Influx is broadly recognized as a major pathway leading to accumulation of triglycerides, and consistently supported across taxa.
Relationship 2265: Accumulation, Triglyceride leads to Increased, Liver Steatosis | Strong support. The relationship between accumulation of triglycerides and liver steatosis is broadly accepted and consistently supported across taxa.
Overall | Strong support. Extensive understanding of the relationships between events from empirical studies from a variety of taxa, including frequent testing in lab mammals.

Domain of applicability:
Life Stage: The life stage applicable to this AOP is all life stages with a liver. Older individuals are more likely to manifest this adverse outcome pathway (adults > juveniles) due to accumulation of triglycerides.
Sex: This AOP applies to both males and females.
Taxonomic: This AOP appears to be present broadly in vertebrates, with most representative studies in mammals (humans, lab mice, lab rats).

Essentiality of the key events:
2. Essentiality of Key Events: Are downstream KEs and/or the AO prevented if an upstream KE is blocked?
Key Event (KE) | Level of Support Strong = Direct evidence from specifically designed experimental studies illustrating essentiality and direct relationship between key events. Moderate = Indirect evidence from experimental studies inferring essentiality of relationship between key events due to difficulty in directly measuring at least one of key events.
MIE 239: Activation, Pregnane-X receptor, NR1l2 | Strong support. Activation of Pregnane-X receptor is a primary activator for increases in CD36 gene expression. Evidence is available from toxicant and gene-knockout studies.
KE 54 Up Regulation, CD36 | Strong support. Up Regulation of CD36 expression is one gene linked to increases in fatty acid influx. Evidence is available from toxicant, gene-knockout, and high lipid diet studies.
KE 115 Increase, FA Influx | Moderate support. Increase in fatty acid influx is a primary factor in increased triglyceride levels in cells. Evidence is available from toxicant and gene-knockout studies.
KE 291 Accumulation, Triglyceride | Strong support. Accumulation of triglyceride is linked to liver steatosis. Evidence is available from toxicant, gene-knockout, and high lipid diet studies.
AO 459 Increased, Liver Steatosis | Strong support. Liver steatosis occurs due to a variety of stressors and breakdown of multiple biochemical pathways and physiological changes with resulting increases in triglyceride levels. Evidence is available from toxicant and high lipid diet studies.
Overall | Moderate to strong support. Direct evidence from empirical studies from laboratory mammals for most key events, with more inferential evidence for fatty acid influx.

Weight of evidence:
3. Empirical Support for Key Event Relationship: Does empirical evidence support that a change in KEup leads to an appropriate change in KEdown?
Key Event Relationship (KER) | Level of Support Strong = Experimental evidence from exposure to toxicant shows consistent change in both events across taxa and study conditions.
Relationship 3100: Activation, Pregnane-X receptor, NR1l2 leads to Up Regulation, CD36 | Strong support. Increases in Pregnane X-receptor expression lead to increases in upregulation of CD36 expression, primarily from studies examining TOXCAST data, as well as changes in gene expression levels after exposure to chemical stressors.
Relationship 66: Up Regulation, CD36 leads to Increase, FA Influx | Strong support. Increases in upregulation of CD36 expression lead to increases in fatty acid influx, primarily through measured increases in CD36 gene expression and increased triglyceride levels. Increased fatty influx is inferred from increased triglyceride levels rather than directly observed.
Relationship 132: Increase, FA Influx leads to Accumulation, Triglyceride | Strong support. Increases in fatty acid influx is recognized as a primary pathway to accumulation of triglycerides.
Relationship 2265: Accumulation, Triglyceride leads to Increased, Liver Steatosis | Strong support. Increases in accumulation of triglyceride is recognized as a primary pathway to liver steatosis.
Overall | Strong support. Evidence from empirical studies shows consistent change in both events from a variety of taxa, including frequent testing in lab mammals.

Known modulating factors:
Modulating Factor (MF) | Influence or Outcome | KER(s) involved
| |

References:
Angrish, M.M., Kaiser, J.P., McQueen, C.A., and Chorley, B.N. 2016. Tipping the Balance: Hepatotoxicity and the 4 Apical Key Events of Hepatic Steatosis. Toxicological Sciences 150(2): 261-268.
Bajard, L., Melymuk, L., and Blaha, L. 2019. Prioritization of hazards of novel flame retardants using the mechanistic toxicology information from ToxCast and Adverse Outcome Pathways. Environmental Sciences Europe 31:14.
Glatz, J.F.C., Luiken, J.J.F.P., and Bonen, A. 2010. Membrane Fatty Acid Transporters as Regulators of Lipid Metabolism: Implications for Metabolic Disease. Physiological Reviews 90: 367–417.
Mellor, C.L., Steinmetz, F.P., and Cronin, T.D. 2016. The identification of nuclear receptors associated with hepatic steatosis to develop and extend adverse outcome pathways. Critical Reviews in Toxicology, 46(2): 138-152.
Moya, M., Gomez-Lechon, M.J., Castell, J.V., and Jovera, R. 2010. Enhanced steatosis by nuclear receptor ligands: A study in cultured human hepatocytes and hepatoma cells with a characterized nuclear receptor expression profile. Chemico-Biological Interactions 184: 376–387.
Negi, C.K., Bajard, L., Kohoutek, J., and Blaha, L. 2021. An adverse outcome pathway based in vitro characterization of novel flame retardants-induced hepatic steatosis. Environmental Pollution 289: 117855.
Zhou, J., Zhai, Y., Mu, Y., Gong, H., Uppal, H., Toma, D., Ren, S., Evans, R.M., and Xie, W. 2006. A Novel Pregnane X Receptor-mediated and Sterol Regulatory Element-binding Protein-independent Lipogenic Pathway. Journal of Biological Chemistry 281(21): 15013-15020.